# 6,7-Dimethoxyisoquinoline
KEGG compound C09348
Also called: Backebergine

Properties:
- Formula: C11H11NO2
- Exact mass: 189.0790
- Mol weight: 189.21

Cross-references:
- CAS: 15248-39-2
- PubChem: 11539
- ChEBI: 2971
- KNApSAcK: C00001815
- J-GLOBAL: J690.640K
